Arf1: innate immunity interactions
Curated in InnateDB. Organism: Mus musculus.

Complex of 3 interactors (physical association; PLA2G6 dna). anti bait coimmunoprecipitation, epithelial cell, cervical cancer cell line, PMID 20881058